Curated chemical-gene interactions, Comparative Toxicogenomics Database
Organism: Homo sapiens

The compound results in increased expression of mRNA:
- HK2, LDHA, SLC2A1 (PMID 33596451)

The compound results in increased activity of protein:
- HIF1A (PMID 29741670)

Interactions in context:
- the compound promotes the reaction [sodium arsenite results in increased expression of CCND1 protein] (PMID 38977090)
- WZB117 inhibits the reaction [the compound promotes the reaction [sodium arsenite results in increased expression of CCND1 protein]] (PMID 38977090)
- Deoxyglucose inhibits the reaction [the compound promotes the reaction [sodium arsenite results in decreased expression of CDH1 protein]] (PMID 38977090)
- the compound promotes the reaction [sodium arsenite results in decreased expression of CDH1 protein] (PMID 38977090)
- WZB117 inhibits the reaction [the compound promotes the reaction [sodium arsenite results in decreased expression of CDH1 protein]] (PMID 38977090)
- [Cadmium Chloride results in increased abundance of Cadmium] inhibits the reaction [the compound results in increased activity of HIF1A protein] (PMID 29741670)
- Deoxyglucose inhibits the reaction [the compound promotes the reaction [sodium arsenite results in increased expression of PCNA protein]] (PMID 38977090)
- the compound promotes the reaction [sodium arsenite results in increased expression of PCNA protein] (PMID 38977090)
- WZB117 inhibits the reaction [the compound promotes the reaction [sodium arsenite results in increased expression of PCNA protein]] (PMID 38977090)
- Deoxyglucose inhibits the reaction [the compound promotes the reaction [sodium arsenite results in increased expression of SNAI1 protein]] (PMID 38977090)
- the compound promotes the reaction [sodium arsenite results in increased expression of SNAI1 protein] (PMID 38977090)
- WZB117 inhibits the reaction [the compound promotes the reaction [sodium arsenite results in increased expression of SNAI1 protein]] (PMID 38977090)
- Deoxyglucose inhibits the reaction [the compound promotes the reaction [sodium arsenite results in increased expression of TWIST1 protein]] (PMID 38977090)
- the compound promotes the reaction [sodium arsenite results in increased expression of TWIST1 protein] (PMID 38977090)
- WZB117 inhibits the reaction [the compound promotes the reaction [sodium arsenite results in increased expression of TWIST1 protein]] (PMID 38977090)
- Deoxyglucose inhibits the reaction [the compound promotes the reaction [sodium arsenite results in increased expression of VIM protein]] (PMID 38977090)
- the compound promotes the reaction [sodium arsenite results in increased expression of VIM protein] (PMID 38977090)
- WZB117 inhibits the reaction [the compound promotes the reaction [sodium arsenite results in increased expression of VIM protein]] (PMID 38977090)

Effects on cell and tissue processes:
- Deoxyglucose inhibits the reaction [the compound promotes the reaction [sodium arsenite results in increased cell population proliferation]], in Ureter, Epithelial Cells, Cell Line, Transformed (PMID 38977090)
- the compound promotes the reaction [sodium arsenite results in increased cell population proliferation], in Ureter, Epithelial Cells, Cell Line, Transformed (PMID 38977090)
- the compound promotes the reaction [[sodium arsenite affects cellular metabolic process] which results in increased abundance of Lactic Acid], in Ureter, Epithelial Cells, Cell Line, Transformed (PMID 38977090)
- the compound promotes the reaction [sodium arsenite results in increased glucose import], in Ureter, Epithelial Cells, Cell Line, Transformed (PMID 38977090)
- [the compound co-treated with sodium arsenite] affects glycolytic process, in Ureter, Epithelial Cells, Cell Line, Transformed (PMID 38977090)
- the compound results in increased lactic acid secretion, in Fibroblasts, Cell Line (PMID 33596451)
- syrosingopine inhibits the reaction [the compound results in increased lactic acid secretion], in Fibroblasts, Cell Line (PMID 33596451)
- Deoxyglucose inhibits the reaction [the compound promotes the reaction [sodium arsenite results in increased wound healing, spreading of cells]], in Ureter, Epithelial Cells, Cell Line, Transformed (PMID 38977090)
- the compound promotes the reaction [sodium arsenite results in increased wound healing, spreading of cells], in Ureter, Epithelial Cells, Cell Line, Transformed (PMID 38977090)
- WZB117 inhibits the reaction [the compound promotes the reaction [sodium arsenite results in increased wound healing, spreading of cells]], in Ureter, Epithelial Cells, Cell Line, Transformed (PMID 38977090)

Compound: roxadustat (MeSH C584543)
